Text mining of the figure suggests these Homo sapiens genes: TP53, TP63, TP73, YAP1, LMNA, ITK, SLC22A3, PIK3CA, PIK3CB, PIK3CD, PIK3CG, PIK3R3, PIK3R4, PIK3R5, PIK3R6, PIK3R1, PIK3R2

Caption: Effects of LMNA expression levels on common signaling pathways in tumor cells. LMNA perturbs different signaling pathways in tumors and affects various physiological functions of tumor cells. Low expression of LMNA in tumors can activate the p53 signaling pathway and inhibit the proliferation of tumor cells. High expression of LMNA in tumors, can activate the YAP, EMT and PI3K signaling pathways, thus promoting the invasion, migration and proliferation of tumor cells. YAP, Yes-associated protein; EMT, epithelial-mesenchymal transition; PI3K, phosphatidylinositol-3-kinase
Paper: Advances in research on the relationship between the LMNA gene and human diseases (Review). Jiumei Zhao, et al. Mol Med Rep. 2024 Dec;30(6). PMC11529173, F4
Pathway figure: LMNA expression levels on common signaling pathways in tumor cells
